Reaction: S-adenosyl-L-homocysteine (MNXM1102167) + H(+) (MNXM1) + Protein Nomega-Methyl-L-arginine (MNXM78337) = S-adenosyl-L-methionine (MNXM1363767) + Protein-L-arginine (MNXM146517)
Mass and charge balanced.
Compounds:
- S-adenosyl-L-homocysteine (MNXM1102167; chebi:57856), C14H20N6O5S, charge 0, SMILES NC1=NC=NC2=C1N=CN2[C@@H]1O[C@H](CSCC[C@H]([NH3+])C(=O)[O-])[C@@H](O)[C@H]1O
- H(+) (MNXM1; mnx:PROTON), H, charge 1, SMILES [H+]
- Protein Nomega-Methyl-L-arginine (MNXM78337; chebi:8556), C8H15N5O2*2, charge 0, SMILES [*]NC(=O)[C@H](CCCNC(=N)NC)NC([*])=O
- S-adenosyl-L-methionine (MNXM1363767; chebi:59789), C15H23N6O5S, charge 1, SMILES C[S+](CC[C@H]([NH3+])C(=O)[O-])C[C@H]1O[C@@H](N2C=NC3=C2N=CN=C3N)[C@H](O)[C@@H]1O
- Protein-L-arginine (MNXM146517; keggC:C00613), C7H13N5O2*2, charge 0, SMILES [*]NC(=O)[C@H](CCCNC(=N)N)NC([*])=O

The same reaction in each source database:
- KEGG: S-Adenosyl-L-methionine + Protein-L-arginine <=> S-Adenosyl-L-homocysteine + Protein N(omega)-methyl-L-arginine

Names: S-adenosyl-L-methionine:[protein]-L-arginine N-methyltransferase; type I protein arginine methyltransferase; type II protein arginine methyltransferase; type III protein arginine methyltransferase
EC numbers: 2.1.1.319 (type I protein arginine methyltransferase); 2.1.1.320 (type II protein arginine methyltransferase); 2.1.1.321 (type III protein arginine methyltransferase)
Source identifiers: KEGG R11216
MetaNetX MNXR114514
